LINC02499 (Homo sapiens): relations recorded in Comparative Toxicogenomics Database

LINC02499 is affected by N,N-diethyl-m-toluamide [PMID 28991164]; N-Nitrosopyrrolidine [PMID 32234424]; O-methyleugenol [PMID 32234424]; benzo[a]pyrene [PMID 32234424]; fipronil [PMID 28991164]; perfluorononanoic acid [PMID 32588087]; perfluorooctane-1-sulfonic acid [PMID 32588087, 36864359].